LMO3 (Homo sapiens): relations recorded in Comparative Toxicogenomics Database
Gene-to-gene relations here were derived automatically, often by joining two papers through a shared chemical. They need not mean that one gene acts on the other.

LMO3 has its expression controlled by INS [PMID 28628672]; NOG [PMID 27188386].
LMO3 is affected by 17alpha-ethynylestradiol [PMID 18936297, 20170705, 26865667]; 17beta-estradiol [PMID 21185374, 23019147, 31614463]; 2-methylcholine [PMID 21179406]; 3,3',5,5'-tetrabromobisphenol A [PMID 33476716]; 3-isobutyl-1-methyl-7H-xanthine [PMID 16997883, 28628672]; 8-Br-cAMP [PMID 16997883]; Diallyl sulfide [PMID 36758788]; N-methyl-4-phenylpyridinium [PMID 24810058]; Vitamin E [PMID 19244175]; aflatoxin B1 [PMID 22100608]; all-trans-retinoic acid [PMID 21934132]; arsenite(3-) [PMID 23974009]; belinostat [PMID 26272509, 27188386]; benzo[a]pyrene [PMID 27901495]; bis(2-ethylhexyl) phthalate [PMID 31163220]; bisphenol A [PMID 20170705]; crocidolite asbestos [PMID 25351596]; cyclosporin A [PMID 33631201]; dexamethasone [PMID 16997883, 25047013, 28628672]; dorsomorphin [PMID 27188386]; entinostat [PMID 26272509, 27188386]; genistein [PMID 25136773, 26865667]; indometacin [PMID 28628672]; lead(0) [PMID 31636367]; mercury dibromide [PMID 26272509, 27188386].
LMO3 is affected by methylmercury chloride [PMID 23179753, 26272509, 28001369]; nickel atom [PMID 24768652, 25583101]; p-chloromercuribenzoic acid [PMID 26272509, 27188386]; panobinostat [PMID 26272509, 27188386]; phenylmercury acetate [PMID 26272509, 27188386]; rotenone [PMID 29955902]; sunitinib [PMID 31533062]; temozolomide [PMID 31758290]; trichostatin A [PMID 24935251, 26272509, 27188386]; triclosan [PMID 30510588]; tunicamycin [PMID 22378314]; valproic acid [PMID 23179753, 24383497, 24935251, 25979313, 26272509, 27188386 and 2 more].